Space- and Time-Resolved Metabolomics of a High-Grade Serous Ovarian Cancer Mouse Model
Space- and Time-Resolved Metabolomics of a High-Grade Serous Ovarian Cancer Mouse Model. Samyukta Sah, et al. Cancers (Basel). 2022 May;14(9):2262. PMC9104348, F5

Pathway analysis showing key metabolic alterations observed in TKO mice. Metabolites and lipid classes associated with HGSC development are represented as solid symbols and colored based on their corresponding pathway. Intermediates connecting the pathways are shown in grey text. Blue arrows pointing downwards indicate the metabolite showed an overall decrease in TKO animals compared to TKO controls while the red arrows pointing upwards indicate the metabolite increased in TKO animals. Pathway information was derived from the Kyoto Encyclopedia of Genes and Genomes, MetaboAnalyst, Lipid Pathway Enrichment Analysis, and existing scientific literature. Abbreviations: DG: Diacylglycerols, TG: Triacylglycerols, PC: Phosphatidylcholines, PC O-: Ether phosphatidylcholines, PE: Phosphatidylethanolamines, PE O-: Ether phosphatidylethanolamines, LPE: Lysophosphatidylethanolamines and LPC: Lysophosphatidylcholines.
